# absent in melanoma 2
KEGG ortholog K12966
Symbol: AIM2

[Pathways]
* NOD-like receptor signaling pathway (map04621)
* Cytosolic DNA-sensing pathway (map04623)

[Genes in model organisms]
* Homo sapiens (human): AIM2
* Mus musculus (house mouse): Aim2
* Rattus norvegicus (rat): Aim2

[References]
* Hornung V et al. AIM2 recognizes cytosolic dsDNA and forms a caspase-1-activating inflammasome with ASC. Nature 458:514-8 (2009) doi:10.1038/nature07725
* Burckstummer T et al. An orthogonal proteomic-genomic screen identifies AIM2 as a cytoplasmic DNA sensor for the inflammasome. Nat Immunol 10:266-72 (2009) doi:10.1038/ni.1702
* DeYoung KL et al. Cloning a novel member of the human interferon-inducible gene family associated with control of tumorigenicity in a model of human melanoma. Oncogene 15:453-7 (1997) PMID:9242382
